Pathway figure: Crosstalk between cell cycle regulators and cellular metabolism
Paper: Metabolic control of the cell cycle. Joanna Kalucka, et al. Cell Cycle. 2015;14(21):3379-3388. PMC4825590, Figure 1
Possible Homo sapiens genes, matched automatically to the figure's text: CCND1, CDK6, CDK4, APC, PFKFB3

Caption: Crosstalk between cell cycle regulators and cellular metabolism. (A) Transitions between phases of the cell cycle (G1, S, G2 and M) are orchestrated by cell cycle activators and inhibitors. In particular, the transition from G1 to the S-phase is of high importance for the regulation of proliferation and is controlled by cyclins (cyclinD), cyclin-dependent kinase (CDK) complexes, E2F family of transcription factors and the retinoblastoma protein (pRB) family members and E3 ubiquitin ligases (see panels B and C). At late G1, a nutrient-sensitive cell growth checkpoint (labeled as R) controls progression to S phase, and enables the cell to complete cell division, but only when sufficient nutrients are available. The glycolytic activator 6-phosphofructo-2-kinase/fructose-2,6-bisphosphatase 3 (PFKFB3) is transiently upregulated at this checkpoint (symbolized by higher intensity red color). Similarly, glutaminolysis is also critical for G1-to-S transition and in addition is also important for S to G2-M progression (symbolized by higher intensity blue color reflecting glutaminase1 (GLS1) activity). Furthermore, anaphase-promoting complex (APC/C) (purple) and Skp1/Cullin/F-box (SCF) (green) control the activities of PFKFB3 and GLS1 during the different stages of the cell cycle. (B) In response to mitogens, signaling pathway kinases convey proliferative signals to activate expression of cyclins. Enzymatically active complexes of cyclins and CDKs sequentially phosphorylate pRB family members. Binding of non-phosphorylated pRb to E2F prevents the transition from G1 to S-phase, induces cell quiescence and represses expression of genes involved in mitochondria biogenesis and function. However, phosphorylation of pRB releases its binding from E2F and thus inhibitory function and allows entry into S-phase. Activation of E2F not only leads to transcription of genes involved in cell cycle progression (e.g., cyclin E) but also enzymes involved in glucose metabolism (PFKFB). (C) Further crosstalk from the cell cycle back to metabolism is exemplified by the observation that APC/C, which is active during the M and G1 phase (indicated in the cell cycle scheme in panel A by a purple inner line) promotes the proteasomal degradation of PFKFB3 and glutaminase 1 (GLS1), while the ubiquitin ligase SCF, active during G1 and S phase (indicated in the cell cycle scheme in panel A by a green inner line), targets only PFKFB3.
